2-C-methyl-D-erythritol 2,4-cyclodiphosphate synthase (gene ISPF, UniProt Q8G5L2, HMDBP12256); also called MECDP-synthase, MECPP-synthase, MECPS

Organism: Bifidobacterium longum NCC2705
EC: 4.6.1.12
Specific function: Involved in the biosynthesis of isopentenyl diphosphate (IPP) and dimethylallyl diphosphate (DMAPP), two major building blocks of isoprenoid compounds. Catalyzes the conversion of 4-diphosphocytidyl-2-C-methyl-D-erythritol 2-phosphate (CDP-ME2P) to 2-C-methyl-D-erythritol 2,4-cyclodiphosphate (ME-CPP) with a corresponding release of cytidine 5-monophosphate (CMP).
Domains: YgbB (PF02542)

Associated metabolites:
2-C-Methyl-D-erythritol

Pathways:
Biosynthesis of secondary metabolites (map01110); isopentenyl diphosphate biosynthesis via DXP pathway; Terpenoid backbone biosynthesis (map00900)

Gene Ontology:
Biological process: terpenoid biosynthetic process; isopentenyl diphosphate biosynthetic process, methylerythritol 4-phosphate pathway
Molecular function: metal ion binding; 2-C-methyl-D-erythritol 2,4-cyclodiphosphate synthase activity

References:
PMID 12381787